UCK2 (Homo sapiens): relations recorded in Comparative Toxicogenomics Database
Gene-to-gene relations here were derived automatically, often by joining two papers through a shared chemical. They need not mean that one gene acts on the other.

UCK2 has its expression controlled by INS [PMID 28628672].
UCK2 is affected by 17beta-estradiol [PMID 19167446, 23019147, 31614463]; 17beta-hydroxy-5alpha-androstan-3-one [PMID 29581250]; 2,3,7,8-tetrachlorodibenzodioxine [PMID 21632981]; 3-isobutyl-1-methyl-7H-xanthine [PMID 28628672]; 5-fluorouracil [PMID 19219653]; CGP 52608 [PMID 28238834]; Enterolactone [PMID 19167446]; N(alpha)-methyl-L-tryptophan [PMID 31054353]; Resveratrol [PMID 19167446]; acrylamide [PMID 32763439]; aflatoxin B1 [PMID 22100608, 27153756]; atrazine [PMID 22378314, 25929836]; benzo[a]pyrene [PMID 27901495]; benzo[a]pyrene diol epoxide I [PMID 19150397, 20382639]; benzo[e]pyrene [PMID 30157460]; benzoates [PMID 29472718]; beta-naphthoflavone [PMID 32858204]; bisphenol A [PMID 28628672, 29275510, 33376534, 37567409]; cadmium dichloride [PMID 12160620]; calcitriol [PMID 21592394]; carbamazepine [PMID 24752500]; cobalt dichloride [PMID 19320972]; coumestrol [PMID 19167446]; cyclosporin A [PMID 19770486, 20106945, 25562108]; dexamethasone [PMID 28628672].
UCK2 is affected by diclofenac [PMID 24752500]; indometacin [PMID 28628672]; ivermectin [PMID 32959892]; methapyrilene [PMID 30157460]; methotrexate [PMID 24449571]; methylmercury chloride [PMID 28001369]; nickel atom [PMID 25583101]; phenobarbital [PMID 19159669]; potassium dichromate [PMID 23718831]; silicon dioxide [PMID 25895662]; sodium arsenite [PMID 34032870]; tert-butyl hydroperoxide [PMID 15336504]; testosterone [PMID 21592394]; trichostatin A [PMID 28542535]; urethane [PMID 28818685]; valproic acid [PMID 17963808, 25979313].
UCK2 is in a complex with RORA.